Reaction: 3,4-dihydroxyphenylacetate (MNXM645) [side 1] = 3,4-dihydroxyphenylacetate (MNXM645) [side 2]
Mass and charge balanced. Transport between compartments.

The same reaction in each source database:
- BiGG: 3-4-Dihydroxyphenylacetate [extracellular] = 3-4-Dihydroxyphenylacetate [cytosol]
- BiGG: 3-4-Dihydroxyphenylacetate [model boundary] = 3-4-Dihydroxyphenylacetate [extracellular]
- VMH: (3,4-dihydroxyphenyl)acetate [cytosol] => (3,4-dihydroxyphenyl)acetate [extracellular]
- VMH: (3,4-dihydroxyphenyl)acetate [extracellular] => (3,4-dihydroxyphenyl)acetate [periplasm]

Names: (3, 4-Dihydroxyphenyl)Acetate (Dopac) Transport, Cytosol; Exchange of 34Dhpha

Source identifiers: BiGG 34DHPHAte, BiGG EX_34dhpha_e, VMH 34DHPHAte, VMH 34DHPHAtex
MetaNetX MNXR156342
